Organism: Saccharomyces cerevisiae S288C
Source: Gene Ontology annotations (SGD)

Targets (1):
- CDC13 (S000002379), telomere-binding protein CDC13: target of protein serine/threonine phosphatase activity, direct assay, PMID 25387524

Protein: PPH22
Regulator gene: S000002347, phosphoprotein phosphatase 2A catalytic subunit PPH22
